Organism: Paracoccus denitrificans (strain Pd 1222)

Sub-pathway: L-arginine from L-ornithine and carbamoyl phosphate
Step 1 of 3: Ornithine carbamoyltransferase, gene argF (Pden_2039), UniProt A1B3N7, EC 2.1.3.3
  carbamoyl phosphate + L-ornithine = L-citrulline + phosphate + H(+) [RHEA:19513]
  Location: Cytoplasm
  Function: Reversibly catalyzes the transfer of the carbamoyl group from carbamoyl phosphate (CP) to the N(epsilon) atom of ornithine (ORN) to produce L-citrulline.
  Evidence for the pathway: by sequence model
Step 2 of 3: Argininosuccinate synthase, gene argG (Pden_0499), UniProt A1AZB7, EC 6.3.4.5
  L-citrulline + L-aspartate + ATP = 2-(N(omega)-L-arginino)succinate + AMP + diphosphate + H(+) [RHEA:10932]
  Location: Cytoplasm
  Evidence for the pathway: by sequence model
Step 3 of 3: Argininosuccinate lyase, gene argH (Pden_2022), UniProt A1B3M0, EC 4.3.2.1
  2-(N(omega)-L-arginino)succinate = fumarate + L-arginine [RHEA:24020]
  Location: Cytoplasm
  Evidence for the pathway: by sequence model

Sub-pathway: N(2)-acetyl-L-ornithine from L-glutamate
Step 2 of 4: Acetylglutamate kinase, gene argB (Pden_0880), UniProt A1B0E7, EC 2.7.2.8
  N-acetyl-L-glutamate + ATP = N-acetyl-L-glutamyl 5-phosphate + ADP [RHEA:14629]
  Location: Cytoplasm
  Function: Catalyzes the ATP-dependent phosphorylation of N-acetyl-L-glutamate.
  Evidence for the pathway: by sequence model
Step 3 of 4: N-acetyl-gamma-glutamyl-phosphate reductase, gene argC (Pden_1656), UniProt A1B2K9, EC 1.2.1.38
  N-acetyl-L-glutamate 5-semialdehyde + phosphate + NADP(+) = N-acetyl-L-glutamyl 5-phosphate + NADPH + H(+) [RHEA:21588]
  Location: Cytoplasm
  Function: Catalyzes the NADPH-dependent reduction of N-acetyl-5-glutamyl phosphate to yield N-acetyl-L-glutamate 5-semialdehyde.
  Evidence for the pathway: by sequence model

Pathway: L-arginine biosynthesis (amino-acid biosynthesis) in Paracoccus denitrificans (strain Pd 1222).
